Type: protein
Organism: Homo sapiens

Targets:
[this protein] up-regulates the quantity of ATP (small molecule) (indirect). PMID 20359165
[this protein] up-regulates the activity of NDUFV1 (indirect). PMID 20359165
[this protein] up-regulates the activity of SDHD (indirect). PMID 20359165
[this protein] up-regulates the activity of CD3E by binding. PMID 18641330
[this protein] up-regulates the activity of LCK by binding. PMID 18641330
[this protein] up-regulates the activity of PLCG1 by binding. PMID 18641330
[this protein] up-regulates the activity of ZAP70 by binding. PMID 18641330
[this protein] increases the expression of MFN2 by transcriptional regulation (indirect). PMID 20359165
[this protein] increases the expression of OPA1 by transcriptional regulation (indirect). PMID 20359165
[this protein] increases the expression of PPARGC1A by transcriptional regulation (indirect). PMID 21746876

Regulator: STOML2
Identifier: Q9UJZ1
Protein name: Stomatin-like protein 2, mitochondrial